Regulon: CueR regulon
Organism: Aeromonas hydrophila subsp. hydrophila ATCC 7966
Source: RegPrecise 3
Regulator type: Transcription factor
Regulation mode: activator (repressor)
Size: 2 genes in 1 operons
Method: comparative genomics reconstruction; positions are relative to the first gene's start codon
Biological process: Copper resistance
Effector: Copper ion, (Cu+)
Regulator family: MerR
Regulator locus tag: AHA_4221
Regulog: CueR - Psychromonadaceae/Aeromonadales

Regulated operons:
Operon copA-cueR
  Site: CCCTTACAGTAAAGGTTAGGG at -70 (score 3.8)
  copA (AHA_4222): Copper-translocating P-type ATPase (EC 3.6.3.4)
  cueR (AHA_4221): Copper-responsive transcriptional regulator, MerR family
